Tipentosin hydrochloride (USAN)
KEGG drug D06159

## Properties
Formula: C21H25NO3S. HCl
Exact mass: 407.1322
Mol weight: 407.95

## Efficacy
Antihypertensive

## Cross-references
CAS: 95671-26-4
PubChem: 47207817
LigandBox: D06159
